Transcriptomic Analysis of Echinococcus granulosus Larval Stages: Implications for Parasite Biology and Host Adaptation
A Transcriptomic Analysis of Echinococcus granulosus Larval Stages: Implications for Parasite Biology and Host Adaptation. John Parkinson, et al. PLoS Negl Trop Dis. 2012 Nov;6(11):e1897. PMC3510090, Figure 6

). Aerobic pathways are indicated by black arrows and anaerobic pathways by red lines; enzymes or pathways found in the E. granulosus transcriptome are in yellow and additional components identified in E. multilocularis, in grey ; end products of fermentation routes are in black with white letters (acetate and propionate are also marked because they have been observed as excreted end products of E. granulosus metabolism ; although enzymes for their generation were not found in our dataset). Mitochondrial fermentation via malate dismutation branches out from glycolysis at the level of PEP, which is converted into oxalacetate and the latter into malate. In the mitochondria, malate is dismutated to pyruvate and succinate, a conversion first catalyzed by the TCA enzyme fumarase, and then by the membrane-associated fumarate reductase. This is an electron transport-complex, which oxidizes rhodoquinol to rhodoquinone; the latter is recycled to rhodoquinol by complex I. Since fumarate, which is the final electron acceptor, is generated endogenously, the whole pathway is fermentative, although it is sometimes considered as anaerobic respiration. It produces 4–5 mol ATP/mol glucose (depending on whether succinate is further catabolyzed to propionate), more energy than that obtained from glycolysis (2 mol ATP/mol glucose). If aerobic glycolysis was also involved in energy production, some pyruvate would enter the TCA cycle, whereas a majority would be converted to lactate, thus generating ∼4 mol ATP/mol glucose . Abbreviations: AcCoA, acetyl-CoA; ASCT acetate:succinate CoA-transferase; C, cytochrome c; CI-IV, complexes I to IV of the respiratory chain; FRD, fumarate reductase; FUM, fumarate; LDH, lactate dehydrogenase; MAL, malate; cMDH, cytosolic malate dehydrogenase; Methylmal-CoA, methyl malonyl-CoA; OXAC, oxalacetate; PDH, pyruvate dehydrogenase; PEPCK, phosphoenol pyruvate carboxy-kinase; PK, pyruvate kinase; PROP, propionate; Prop-CoA, propionyl-CoA; RQ, rhodoquinone; SDH, succinate dehydrogenase; SUCC, succinate; Succ-CoA, succinyl-CoA; TCA, tricarboxylic acid cycle; UQ, ubiquinone.
